aspartate semialdehyde dehydrogenase (Aspartate-semialdehyde dehydrogenase, asd, UniProt P0A9Q9)

Organism: Escherichia coli K-12
EC: 1.2.1.11
Copies in the complex: 2

Function
Involved in aspartate-semialdehyde dehydrogenase activity. L-aspartate 4-semialdehyde + phosphate + NADP(+) = L-4-aspartyl phosphate + NADPH.

Reactions catalysed
L-Aspartyl-4-phosphate + NADPH + Hydrogen Ion => Phosphate + NADP + L-aspartic 4-semialdehyde
L-Aspartyl-4-phosphate + NADPH + Hydrogen Ion => Phosphate + NADP + L-Aspartate-semialdehyde